lead acetate (part 6 of 6)
Mus musculus, Comparative Toxicogenomics Database, MeSH C008261

- [sodium arsenite co-treated with Cadmium Chloride co-treated with lead acetate] results in increased positive regulation of reactive oxygen species biosynthetic process, in 3T3 Cells (PMID 24782466)
- 1,2-bis(2-aminophenoxy)ethane-N,N,N',N'-tetraacetic acid inhibits the reaction [[[lead acetate results in increased abundance of Lead] which results in increased positive regulation of reactive oxygen species metabolic process] which results in increased abundance of Reactive Oxygen Species], in Microglia, Cell Line (PMID 36308466)
- lead acetate results in increased positive regulation of superoxide dismutase activity, in Liver (PMID 30623991)
- [lead acetate results in increased abundance of Lead] which results in decreased postsynaptic density protein 95 clustering, in Hippocampus (PMID 26660114)
- Curcumin inhibits the reaction [lead acetate results in increased protein oxidation], in Plasma (PMID 23292317)
- Glycine inhibits the reaction [lead acetate results in increased protein oxidation], in Testis (PMID 36088639)
- Glycine inhibits the reaction [lead acetate results in increased protein oxidation], in Spermatozoa (PMID 36088639)
- [lead acetate results in increased abundance of Lead] which results in increased protein oxidation, in Testis (PMID 36484981)
- [lead acetate results in increased abundance of Lead] which results in increased protein oxidation, in Spermatozoa (PMID 36484981)
- lead acetate results in increased protein oxidation, in Brain (PMID 23501611)
- lead acetate results in increased protein oxidation, in Plasma (PMID 23292317)
- lead acetate results in increased protein oxidation, in Testis (PMID 36088639)
- lead acetate results in increased protein oxidation, in Spermatozoa (PMID 36088639)
- puerarin inhibits the reaction [lead acetate results in increased protein oxidation], in Brain (PMID 23501611)
- Taurine inhibits the reaction [[lead acetate results in increased abundance of Lead] which results in increased protein oxidation], in Testis (PMID 36484981)
- Taurine inhibits the reaction [[lead acetate results in increased abundance of Lead] which results in increased protein oxidation], in Spermatozoa (PMID 36484981)
- lead acetate results in increased protein serine/threonine phosphatase activity, in Cerebral Cortex (PMID 24954411)
- 1,3-dimethylthiourea inhibits the reaction [lead acetate results in increased protein transport into plasma membrane raft], in Erythrocytes (PMID 22033380)
- lead acetate results in increased protein transport into plasma membrane raft, in Erythrocytes (PMID 22033380)
- [S-allylcysteine co-treated with Clotrimazole] inhibits the reaction [lead acetate results in increased protein transport into plasma membrane raft], in Erythrocytes (PMID 22033380)
- S-allylcysteine inhibits the reaction [lead acetate results in increased protein transport into plasma membrane raft], in Erythrocytes (PMID 22033380)
- [lead acetate results in increased abundance of Lead] which affects pyruvate metabolic process, in Testis (PMID 34508822)
- [[lead acetate results in increased abundance of Lead] which affects pyruvate metabolic process] which results in decreased abundance of Pyruvic Acid, in Testis (PMID 34508822)
- [Zinc Acetate results in increased abundance of Zinc] inhibits the reaction [[[lead acetate results in increased abundance of Lead] which affects pyruvate metabolic process] which results in decreased abundance of Pyruvic Acid], in Testis (PMID 34508822)
- lead acetate results in increased reactive oxygen species biosynthetic process, in Sertoli Cells, Cell Line (PMID 27236077)
- PPARGC1A protein inhibits the reaction [lead acetate results in increased reactive oxygen species biosynthetic process], in Sertoli Cells, Cell Line (PMID 27236077)
- Acetylcysteine inhibits the reaction [[cupric chloride results in increased abundance of Copper] promotes the reaction [[[lead acetate results in increased abundance of Lead] which results in increased reactive oxygen species metabolic process] which results in increased abundance of Reactive Oxygen Species]], in Neurons, Cell Line, Transformed (PMID 40010429)
- Acetylcysteine inhibits the reaction [[lead acetate results in increased abundance of Lead] promotes the reaction [[[cupric chloride results in increased abundance of Copper] which results in increased reactive oxygen species metabolic process] which results in increased abundance of Reactive Oxygen Species]], in Neurons, Cell Line, Transformed (PMID 40010429)
- [cupric chloride results in increased abundance of Copper] promotes the reaction [[[lead acetate results in increased abundance of Lead] which results in increased reactive oxygen species metabolic process] which results in increased abundance of Reactive Oxygen Species], in Neurons, Cell Line, Transformed (PMID 40010429)
- [lead acetate results in increased abundance of Lead] promotes the reaction [[[cupric chloride results in increased abundance of Copper] which results in increased reactive oxygen species metabolic process] which results in increased abundance of Reactive Oxygen Species], in Neurons, Cell Line, Transformed (PMID 40010429)
- [lead acetate results in increased abundance of Lead] which results in increased reactive oxygen species metabolic process, in Neurons, Cell Line, Transformed (PMID 40010429)
- [[lead acetate results in increased abundance of Lead] which results in increased reactive oxygen species metabolic process] which results in increased abundance of Reactive Oxygen Species, in Neurons, Cell Line, Transformed (PMID 40010429)
- mitoquinone inhibits the reaction [[cupric chloride results in increased abundance of Copper] promotes the reaction [[[lead acetate results in increased abundance of Lead] which results in increased reactive oxygen species metabolic process] which results in increased abundance of Reactive Oxygen Species]], in Neurons, Cell Line, Transformed (PMID 40010429)
- mitoquinone inhibits the reaction [[lead acetate results in increased abundance of Lead] promotes the reaction [[[cupric chloride results in increased abundance of Copper] which results in increased reactive oxygen species metabolic process] which results in increased abundance of Reactive Oxygen Species]], in Neurons, Cell Line, Transformed (PMID 40010429)
- tetrathiomolybdate inhibits the reaction [[cupric chloride results in increased abundance of Copper] promotes the reaction [[[lead acetate results in increased abundance of Lead] which results in increased reactive oxygen species metabolic process] which results in increased abundance of Reactive Oxygen Species]], in Neurons, Cell Line, Transformed (PMID 40010429)
- tetrathiomolybdate inhibits the reaction [[lead acetate results in increased abundance of Lead] promotes the reaction [[[cupric chloride results in increased abundance of Copper] which results in increased reactive oxygen species metabolic process] which results in increased abundance of Reactive Oxygen Species]], in Neurons, Cell Line, Transformed (PMID 40010429)
- [lead acetate results in increased abundance of Lead] which affects regulation of DNA methylation, in Heart (PMID 33445541)
- [[lead acetate results in increased abundance of Lead] which affects regulation of DNA methylation] which affects the methylation of RBFOX1 intron, in Heart (PMID 33445541)
- [[lead acetate results in increased abundance of Lead] which affects regulation of DNA methylation] which results in decreased methylation of ACTN4 intron, in Heart (PMID 33445541)
- [[lead acetate results in increased abundance of Lead] which affects regulation of DNA methylation] which results in decreased methylation of ANO2 promoter, in Heart (PMID 33445541)
- [[lead acetate results in increased abundance of Lead] which affects regulation of DNA methylation] which results in decreased methylation of ANP32A exon, in Heart (PMID 33445541)
- [[lead acetate results in increased abundance of Lead] which affects regulation of DNA methylation] which results in decreased methylation of ANP32A intron, in Heart (PMID 33445541)
- [[lead acetate results in increased abundance of Lead] which affects regulation of DNA methylation] which results in decreased methylation of BCAS3 intron, in Heart (PMID 33445541)
- [[lead acetate results in increased abundance of Lead] which affects regulation of DNA methylation] which results in decreased methylation of DOCK4 intron, in Heart (PMID 33445541)
- [[lead acetate results in increased abundance of Lead] which affects regulation of DNA methylation] which results in decreased methylation of LIMS2 promoter, in Heart (PMID 33445541)
- [[lead acetate results in increased abundance of Lead] which affects regulation of DNA methylation] which results in decreased methylation of ME2 intron, in Heart (PMID 33445541)
- [[lead acetate results in increased abundance of Lead] which affects regulation of DNA methylation] which results in decreased methylation of MSI2 intron, in Heart (PMID 33445541)
- [[lead acetate results in increased abundance of Lead] which affects regulation of DNA methylation] which results in decreased methylation of PANTR1 intron, in Heart (PMID 33445541)
- [[lead acetate results in increased abundance of Lead] which affects regulation of DNA methylation] which results in decreased methylation of PRPF19 intron, in Heart (PMID 33445541)
- [[lead acetate results in increased abundance of Lead] which affects regulation of DNA methylation] which results in decreased methylation of TULP2 exon, in Heart (PMID 33445541)
- [[lead acetate results in increased abundance of Lead] which affects regulation of DNA methylation] which results in increased methylation of CRYBG1 intron, in Heart (PMID 33445541)
- [[lead acetate results in increased abundance of Lead] which affects regulation of DNA methylation] which results in increased methylation of DENND3 exon, in Heart (PMID 33445541)
- [[lead acetate results in increased abundance of Lead] which affects regulation of DNA methylation] which results in increased methylation of DENND3 intron, in Heart (PMID 33445541)
- [[lead acetate results in increased abundance of Lead] which affects regulation of DNA methylation] which results in increased methylation of DLGAP2 intron, in Heart (PMID 33445541)
- [[lead acetate results in increased abundance of Lead] which affects regulation of DNA methylation] which results in increased methylation of GALNT2 intron, in Heart (PMID 33445541)
- [[lead acetate results in increased abundance of Lead] which affects regulation of DNA methylation] which results in increased methylation of GALNT2 promoter, in Heart (PMID 33445541)
- [[lead acetate results in increased abundance of Lead] which affects regulation of DNA methylation] which results in increased methylation of KANK1 exon, in Heart (PMID 33445541)
- [[lead acetate results in increased abundance of Lead] which affects regulation of DNA methylation] which results in increased methylation of KANK1 intron, in Heart (PMID 33445541)
- [[lead acetate results in increased abundance of Lead] which affects regulation of DNA methylation] which results in increased methylation of KANK1 promoter, in Heart (PMID 33445541)
- [[lead acetate results in increased abundance of Lead] which affects regulation of DNA methylation] which results in increased methylation of MIR7213 promoter, in Heart (PMID 33445541)
- [[lead acetate results in increased abundance of Lead] which affects regulation of DNA methylation] which results in increased methylation of PDGFB exon, in Heart (PMID 33445541)
- [[lead acetate results in increased abundance of Lead] which affects regulation of DNA methylation] which results in increased methylation of PDGFB intron, in Heart (PMID 33445541)
- [[lead acetate results in increased abundance of Lead] which affects regulation of DNA methylation] which results in increased methylation of PI16 5' UTR, in Heart (PMID 33445541)
- [[lead acetate results in increased abundance of Lead] which affects regulation of DNA methylation] which results in increased methylation of PI16 exon, in Heart (PMID 33445541)
- [[lead acetate results in increased abundance of Lead] which affects regulation of DNA methylation] which results in increased methylation of PI16 intron, in Heart (PMID 33445541)
- [[lead acetate results in increased abundance of Lead] which affects regulation of DNA methylation] which results in increased methylation of PI16 promoter, in Heart (PMID 33445541)
- [[lead acetate results in increased abundance of Lead] which affects regulation of DNA methylation] which results in increased methylation of PRKCE intron, in Heart (PMID 33445541)
- [[lead acetate results in increased abundance of Lead] which affects regulation of DNA methylation] which results in increased methylation of SORCS2 intron, in Heart (PMID 33445541)
- [[lead acetate results in increased abundance of Lead] which affects regulation of DNA methylation] which results in increased methylation of SUN5 promoter, in Heart (PMID 33445541)
- [[lead acetate results in increased abundance of Lead] which affects regulation of DNA methylation] which results in increased methylation of TBC1D14 exon, in Heart (PMID 33445541)
- [[lead acetate results in increased abundance of Lead] which affects regulation of DNA methylation] which results in increased methylation of TBC1D14 intron, in Heart (PMID 33445541)
- [[lead acetate results in increased abundance of Lead] which affects regulation of DNA methylation] which results in increased methylation of TBC1D14 promoter, in Heart (PMID 33445541)
- [lead acetate results in increased abundance of Lead] which affects regulation of gene expression, in Hippocampus (PMID 32458983)
- Nimodipine inhibits the reaction [lead acetate results in increased regulation of lipoprotein lipid oxidation], in Kidney (PMID 23428833)
- [lead acetate results in increased abundance of Lead] which affects regulation of lymphoid progenitor cell differentiation, in Lymphoid Progenitor Cells, Lymphoid Tissue, Bone Marrow (PMID 32428222)
- lead acetate results in decreased regulation of serotonin uptake, in Superior Olivary Complex, Neurons, Cell Body (PMID 27771255)
- lead acetate affects response to immobilization stress, in Body Regions (PMID 32073883)
- [lead acetate affects response to immobilization stress] which results in decreased methylation of BDNF gene, in Hippocampus (PMID 32073883)
- [lead acetate results in increased abundance of Lead] which results in decreased retinal cone cell differentiation, in Retinal Neurons (PMID 28050121)
- [lead acetate results in increased abundance of Lead] which results in decreased retinal rod cell differentiation, in Retinal Neurons (PMID 28050121)
- Glycine inhibits the reaction [lead acetate results in decreased spermatid development], in Testis (PMID 36088639)
- lead acetate results in decreased spermatid development, in Testis (PMID 36088639)
- lead acetate results in decreased spermatogenesis, in Epididymis (PMID 22806249)
- lead acetate results in decreased spermatogenesis, in Seminiferous Tubules (PMID 22806249)
- [lead acetate results in increased abundance of Lead] which affects spermatogenesis, in Spermatozoa (PMID 36484981)
- [lead acetate results in increased abundance of Lead] which results in decreased spermatogenesis, in Seminiferous Tubules (PMID 32142724)
- [lead acetate results in increased abundance of Lead] which results in decreased spermatogenesis, in Epididymis (PMID 32142724)
- [lead acetate results in increased abundance of Lead] which results in decreased spermatogenesis, in Epididymis, Spermatozoa (PMID 34508822)
- Taurine inhibits the reaction [[lead acetate results in increased abundance of Lead] which affects spermatogenesis], in Spermatozoa (PMID 36484981)
- [Zinc Acetate results in increased abundance of Zinc] inhibits the reaction [[lead acetate results in increased abundance of Lead] which results in decreased spermatogenesis], in Epididymis, Spermatozoa (PMID 34508822)
- [lead acetate results in increased abundance of Lead] which results in decreased sperm motility, in Spermatozoa (PMID 36484981)
- Taurine inhibits the reaction [[lead acetate results in increased abundance of Lead] which results in decreased sperm motility], in Spermatozoa (PMID 36484981)
- lead acetate affects the reaction [LIF protein affects stem cell differentiation], in Embryonic Stem Cells (PMID 31715224)
- [lead acetate affects the reaction [LIF protein affects stem cell differentiation]] which affects the expression of EOMES mRNA, in Embryonic Stem Cells (PMID 31715224)
- [lead acetate affects the reaction [LIF protein affects stem cell differentiation]] which affects the expression of GATA4 mRNA, in Embryonic Stem Cells (PMID 31715224)
- [lead acetate affects the reaction [LIF protein affects stem cell differentiation]] which affects the expression of GATA6 mRNA, in Embryonic Stem Cells (PMID 31715224)
- [lead acetate affects the reaction [LIF protein affects stem cell differentiation]] which affects the expression of HAND1 mRNA, in Embryonic Stem Cells (PMID 31715224)
- [lead acetate affects the reaction [LIF protein affects stem cell differentiation]] which affects the expression of NOG mRNA, in Embryonic Stem Cells (PMID 31715224)
- [lead acetate affects the reaction [LIF protein affects stem cell differentiation]] which affects the expression of SNAI2 mRNA, in Embryonic Stem Cells (PMID 31715224)
- [lead acetate affects the reaction [LIF protein affects stem cell differentiation]] which affects the expression of SOX1 mRNA, in Embryonic Stem Cells (PMID 31715224)
- [lead acetate affects the reaction [LIF protein affects stem cell differentiation]] which affects the expression of SOX7 mRNA, in Embryonic Stem Cells (PMID 31715224)
- lead acetate results in decreased stem cell population maintenance, in Embryonic Stem Cells (PMID 31715224)
- lead acetate results in decreased succinate dehydrogenase activity, in Sertoli Cells, Cell Line (PMID 27236077)
- PPARGC1A protein inhibits the reaction [lead acetate results in decreased succinate dehydrogenase activity], in Sertoli Cells, Cell Line (PMID 27236077)
- Acetylcysteine inhibits the reaction [[cupric chloride results in increased abundance of Copper] inhibits the reaction [[lead acetate results in increased abundance of Lead] which results in increased superoxide dismutase activity]], in Neurons, Cell Line, Transformed (PMID 40010429)
- Acetylcysteine inhibits the reaction [[cupric chloride results in increased abundance of Copper] inhibits the reaction [[[lead acetate results in increased abundance of Lead] which results in increased superoxide dismutase activity] which results in increased activity of SOD1 protein]], in Neurons, Cell Line, Transformed (PMID 40010429)
- Acetylcysteine inhibits the reaction [[cupric chloride results in increased abundance of Copper] inhibits the reaction [[[lead acetate results in increased abundance of Lead] which results in increased superoxide dismutase activity] which results in increased activity of SOD2 protein]], in Neurons, Cell Line, Transformed (PMID 40010429)
- Acetylcysteine inhibits the reaction [[lead acetate results in increased abundance of Lead] inhibits the reaction [[cupric chloride results in increased abundance of Copper] which results in increased superoxide dismutase activity]], in Neurons, Cell Line, Transformed (PMID 40010429)
- Acetylcysteine inhibits the reaction [[lead acetate results in increased abundance of Lead] inhibits the reaction [[[cupric chloride results in increased abundance of Copper] which results in increased superoxide dismutase activity] which results in increased activity of SOD1 protein]], in Neurons, Cell Line, Transformed (PMID 40010429)
- Acetylcysteine inhibits the reaction [[lead acetate results in increased abundance of Lead] inhibits the reaction [[[cupric chloride results in increased abundance of Copper] which results in increased superoxide dismutase activity] which results in increased activity of SOD2 protein]], in Neurons, Cell Line, Transformed (PMID 40010429)
- [cupric chloride results in increased abundance of Copper] inhibits the reaction [[lead acetate results in increased abundance of Lead] which results in increased superoxide dismutase activity], in Neurons, Cell Line, Transformed (PMID 40010429)
- [cupric chloride results in increased abundance of Copper] inhibits the reaction [[[lead acetate results in increased abundance of Lead] which results in increased superoxide dismutase activity] which results in increased activity of SOD1 protein], in Neurons, Cell Line, Transformed (PMID 40010429)
- [cupric chloride results in increased abundance of Copper] inhibits the reaction [[[lead acetate results in increased abundance of Lead] which results in increased superoxide dismutase activity] which results in increased activity of SOD2 protein], in Neurons, Cell Line, Transformed (PMID 40010429)
- [lead acetate results in increased abundance of Lead] inhibits the reaction [[cupric chloride results in increased abundance of Copper] which results in increased superoxide dismutase activity], in Neurons, Cell Line, Transformed (PMID 40010429)
- [lead acetate results in increased abundance of Lead] inhibits the reaction [[[cupric chloride results in increased abundance of Copper] which results in increased superoxide dismutase activity] which results in increased activity of SOD1 protein], in Neurons, Cell Line, Transformed (PMID 40010429)
- [lead acetate results in increased abundance of Lead] inhibits the reaction [[[cupric chloride results in increased abundance of Copper] which results in increased superoxide dismutase activity] which results in increased activity of SOD2 protein], in Neurons, Cell Line, Transformed (PMID 40010429)
- [lead acetate results in increased abundance of Lead] which results in increased superoxide dismutase activity, in Neurons, Cell Line, Transformed (PMID 40010429)
- [[lead acetate results in increased abundance of Lead] which results in increased superoxide dismutase activity] which results in increased activity of SOD1 protein, in Neurons, Cell Line, Transformed (PMID 40010429)
- [[lead acetate results in increased abundance of Lead] which results in increased superoxide dismutase activity] which results in increased activity of SOD2 protein, in Neurons, Cell Line, Transformed (PMID 40010429)
- mitoquinone inhibits the reaction [[cupric chloride results in increased abundance of Copper] inhibits the reaction [[lead acetate results in increased abundance of Lead] which results in increased superoxide dismutase activity]], in Neurons, Cell Line, Transformed (PMID 40010429)
- mitoquinone inhibits the reaction [[cupric chloride results in increased abundance of Copper] inhibits the reaction [[[lead acetate results in increased abundance of Lead] which results in increased superoxide dismutase activity] which results in increased activity of SOD1 protein]], in Neurons, Cell Line, Transformed (PMID 40010429)
- mitoquinone inhibits the reaction [[cupric chloride results in increased abundance of Copper] inhibits the reaction [[[lead acetate results in increased abundance of Lead] which results in increased superoxide dismutase activity] which results in increased activity of SOD2 protein]], in Neurons, Cell Line, Transformed (PMID 40010429)
- mitoquinone inhibits the reaction [[lead acetate results in increased abundance of Lead] inhibits the reaction [[cupric chloride results in increased abundance of Copper] which results in increased superoxide dismutase activity]], in Neurons, Cell Line, Transformed (PMID 40010429)
- mitoquinone inhibits the reaction [[lead acetate results in increased abundance of Lead] inhibits the reaction [[[cupric chloride results in increased abundance of Copper] which results in increased superoxide dismutase activity] which results in increased activity of SOD1 protein]], in Neurons, Cell Line, Transformed (PMID 40010429)
- mitoquinone inhibits the reaction [[lead acetate results in increased abundance of Lead] inhibits the reaction [[[cupric chloride results in increased abundance of Copper] which results in increased superoxide dismutase activity] which results in increased activity of SOD2 protein]], in Neurons, Cell Line, Transformed (PMID 40010429)
- tetrathiomolybdate inhibits the reaction [[cupric chloride results in increased abundance of Copper] inhibits the reaction [[lead acetate results in increased abundance of Lead] which results in increased superoxide dismutase activity]], in Neurons, Cell Line, Transformed (PMID 40010429)
- tetrathiomolybdate inhibits the reaction [[cupric chloride results in increased abundance of Copper] inhibits the reaction [[[lead acetate results in increased abundance of Lead] which results in increased superoxide dismutase activity] which results in increased activity of SOD1 protein]], in Neurons, Cell Line, Transformed (PMID 40010429)
- tetrathiomolybdate inhibits the reaction [[cupric chloride results in increased abundance of Copper] inhibits the reaction [[[lead acetate results in increased abundance of Lead] which results in increased superoxide dismutase activity] which results in increased activity of SOD2 protein]], in Neurons, Cell Line, Transformed (PMID 40010429)
- tetrathiomolybdate inhibits the reaction [[lead acetate results in increased abundance of Lead] inhibits the reaction [[cupric chloride results in increased abundance of Copper] which results in increased superoxide dismutase activity]], in Neurons, Cell Line, Transformed (PMID 40010429)
- lead acetate results in decreased testosterone biosynthetic process, in Testis (PMID 22806249)
- lead acetate results in decreased testosterone biosynthetic process, in Serum (PMID 22806249)
- [lead acetate results in increased abundance of Lead] which affects testosterone biosynthetic process, in Serum (PMID 36484981)
- [lead acetate results in increased abundance of Lead] which affects testosterone biosynthetic process, in Testis (PMID 36484981)
- [[lead acetate results in increased abundance of Lead] which affects testosterone biosynthetic process] which results in decreased abundance of Testosterone, in Serum (PMID 36484981)
- [[lead acetate results in increased abundance of Lead] which affects testosterone biosynthetic process] which results in decreased abundance of Testosterone, in Testis (PMID 36484981)
- Taurine inhibits the reaction [[[lead acetate results in increased abundance of Lead] which affects testosterone biosynthetic process] which results in decreased abundance of Testosterone], in Serum (PMID 36484981)
- Taurine inhibits the reaction [[[lead acetate results in increased abundance of Lead] which affects testosterone biosynthetic process] which results in decreased abundance of Testosterone], in Testis (PMID 36484981)
- lead acetate affects urate metabolic process, in Serum (PMID 23428833)
- Nimodipine inhibits the reaction [lead acetate affects urate metabolic process], in Serum (PMID 23428833)
- Verapamil inhibits the reaction [lead acetate affects urate metabolic process], in Serum (PMID 23428833)
- [[lead acetate results in increased abundance of Lead] co-treated with [sodium arsenite results in increased abundance of Arsenic]] results in increased vacuole organization, in Sertoli Cells, Cell Line, Transformed (PMID 38157908)
- [lead acetate results in increased abundance of Lead] which results in increased vacuole organization, in Liver (PMID 38180308)
- [[Microplastics results in increased abundance of [Polyvinyl Chloride co-treated with Polyethylene]] co-treated with [lead acetate results in increased abundance of Lead]] results in increased vacuole organization, in Liver (PMID 38180308)
- [[Microplastics results in increased abundance of [Polyvinyl Chloride co-treated with Polyethylene]] co-treated with [lead acetate results in increased abundance of Lead]] results in increased vacuole organization, in Pancreas, Epithelial Cells (PMID 38180308)
